# Glycine regulon

Organism: Bacillus amyloliquefaciens FZB42
Source: RegPrecise 3
Regulator type: RNA regulatory element
Size: 4 genes in 2 operons
Method: comparative genomics reconstruction; positions are relative to the first gene's start codon

Regulated operons:
- gcvT-gcvP1-gcvP2. Element: AATGACAGCAAGGGG... at -280 (score 61.2); ACTCTGGAGAGTGTC... at -176 (score 24.8). Genes: gcvT (RBAM_022890): Aminomethyltransferase (glycine cleavage system T protein) (EC 2.1.2.10); gcvP1 (RBAM_022880): Glycine dehydrogenase [decarboxylating] (glycine cleavage system P1 protein) (EC 1.4.4.2); gcvP2 (RBAM_022870): Glycine dehydrogenase [decarboxylating] (glycine cleavage system P2 protein) (EC 1.4.4.2).
- ydgF. Element: AGGAGCGGCTTCTGG... at -227 (score 51.6). Genes: ydgF (RBAM_036990): D-serine/D-alanine/glycine transporter.

Biological process: Glycine metabolism
Effector: Glycine
Regulator family: RF00504
Regulog: Glycine - Bacillales
